Protein: cdr1
Species: Schizosaccharomyces pombe
Database: Gene Ontology annotations (PomBase)
Regulator gene: SPAC644.06c, serine/threonine protein kinase (NIM1 family) Cdr1/Nim1

Targets (2):
- cdr1 (SPAC644.06c), serine/threonine protein kinase (NIM1 family) Cdr1/Nim1: target of protein kinase activity, direct assay, PMID 9135149; target of protein serine/threonine kinase activity, mutant phenotype, during or as part of cellular hyperosmotic salinity response, PMID 28924043; target of protein serine/threonine/tyrosine kinase activity, direct assay, PMID 7681363
- wee1 (SPCC18B5.03), protein kinase Wee1: target of protein serine/threonine kinase activity, experiment, during or as part of mitotic G2 phase, PMID 29514920; target of protein serine/threonine kinase activity, direct assay, PMID 31644361; target of protein serine/threonine kinase activity, direct assay, during or as part of positive regulation of G2/M transition of mitotic cell cycle, PMID 7681363; target of protein serine/threonine kinase activity, direct assay, during or as part of mitotic G2 cell size control checkpoint signaling, PMID 8515818
